theophylline degradation

Organisms with evidence: Pseudomonas putida, Arabidopsis thaliana, Homo sapiens, Rattus norvegicus, Mus musculus, Escherichia coli str. K-12 substr. MG1655
Source: MetaCyc

Identifier: PWY-6999
Pathway class: Alkaloid Degradation
Expected taxonomic range: Bacteria

Steps:
1. theophylline + NAD(P)H + oxygen + H+ => 1-methylxanthine + NAD(P)+ + formaldehyde + H2O (EC 1.14.13.179; RXN-13110)
   enzyme: theophylline N3-demethylase [Pseudomonas putida], encoded by ndmD (H9N291) + ndmB (H9N290); cofactors: a Rieske [2Fe-2S] iron-sulfur cluster
2. 1-methylxanthine + NAD(P)H + oxygen + H+ => xanthine + NAD(P)+ + formaldehyde + H2O (EC 1.14.13.178; RXN-13111)
   enzyme: 1-methylxanthine demethylase [Pseudomonas putida], encoded by ndmD (H9N291) + ndmA (H9N289); cofactors: a Rieske [2Fe-2S] iron-sulfur cluster
3. theophylline + NAD(P)H + oxygen + H+ => 3-methylxanthine + NAD(P)+ + formaldehyde + H2O (EC 1.14.13.178; RXN-13108)
   enzyme: theophylline N1-demethylase [Pseudomonas putida], encoded by ndmD (H9N291) + ndmA (H9N289)
4. 3-methylxanthine + NAD(P)H + oxygen + H+ => xanthine + NAD(P)+ + formaldehyde + H2O (EC 1.14.13.179; RXN-13109)
   enzyme: 3-methylxanthine demethylase [Pseudomonas putida], encoded by ndmD (H9N291) + ndmB (H9N290)
   follows step 1
5. xanthine + NAD+ + H2O <=> urate + NADH + H+ (EC 1.17.1.4; RXN0-901)
   enzyme: xanthine dehydrogenase [Arabidopsis thaliana], encoded by XDH1 (At4g34890); inhibited by potassium cyanide, allopurinol, p-hydroxymercuribenzoate
   enzyme: xanthine dehydrogenase [Homo sapiens], encoded by XDH (P47989), XDH
   enzyme: xanthine:NAD+ oxidoreductase, gene not recorded (protein xanthine dehydrogenase subunit); cofactors: Se0, FAD, MoO2-molybdopterin cofactor, Fe3+
   enzyme: xanthine dehydrogenase [Rattus norvegicus], encoded by Xdh (P22985); cofactors: a [2Fe-2S] iron-sulfur cluster, MoO2-molybdopterin cofactor, FAD
   enzyme: xanthine dehydrogenase, gene not recorded; cofactors: FMN, Mo2+
   enzyme: xanthine dehydrogenase [Mus musculus], encoded by Xdh (Q00519)
   enzyme: xanthine dehydrogenase, gene not recorded (protein xanthine dehydrogenase α subunit + xanthine dehydrogenase β subunit + xanthine dehydrogenase γ subunit); cofactors: Se0, FAD, an iron-sulfur cluster, MoO2-molybdopterin cofactor; inhibited by hydrogen cyanide
   enzyme: xanthine dehydrogenase, gene not recorded
   enzyme: xanthine:NAD+ oxidoreductase [Escherichia coli], encoded by xdhA (b2866) + xdhB (b2867) + xdhC (b2868); cofactors: cytidylyl molybdenum cofactor
   follows step 2
6. xanthine + oxygen + H2O => urate + hydrogen peroxide (EC 1.17.3.2; XANTHINE-OXIDASE-RXN)
   enzyme: xanthine oxidase, gene not recorded (protein xanthine oxidase 61.8 kDa subunit + xanthine oxidase 65.6 kDa subunit + xanthine oxidase 71 kDa subunit)
   enzyme: xanthine oxidase [Mus musculus], encoded by Xdh (Q00519); cofactors: FAD
   enzyme: xanthine oxidase [Rattus norvegicus], encoded by Xdh (P22985); cofactors: a [2Fe-2S] iron-sulfur cluster, MoO2-molybdopterin cofactor, FAD; inhibited by allopurinol
   enzyme: xanthine oxidase, gene not recorded (protein xanthine oxidase monomer); cofactors: a [2Fe-2S] iron-sulfur cluster, FAD, molybdopterin
   enzyme: xanthine oxidase [Homo sapiens], encoded by XDH
   follows step 2, 4
7. 1-methylxanthine => 1-methylurate (RXN-13115)
   enzyme: 1-methylurate synthase, gene not recorded
   follows step 1
8. 3-methylxanthine => 3-methylurate (RXN-13114)
   enzyme: 3-methylurate synthase, gene not recorded
   follows step 3
9. theophylline => 1,3-dimethylurate (RXN-13113)
   enzyme: 1,3-dimethylurate synthase, gene not recorded

Genes (9): ndmD, ndmB, ndmA, XDH1, XDH, Xdh, xdhA, xdhB, xdhC
